SynGO synapse annotation of Calm3
Organism: Rattus norvegicus
Type: Gene Ontology causal activity model
Rationale: Immunogold labelling identified Calmodulin in both the pre and postsynaptic compartment. In addition, a further quantitative analysis of immunogold identified a selective accumulation of Calmodulin immunoreactivity underneath the morphologically defined postsynaptic density. As the CALM 1-3 genes are expressed in the hippocampus, these pools of synaptic calmodulin could derive from any or all of the CALM genes.. Experimental description: M&M: "Young Sprague-Dawley rats (postnatal day 5 or 6) were purchased from Charles River Laboratories" antibody: "CaM was labeled with an anti-CaM antibody (Epitomics, CA, USA) and an anti-rabbit antibody coupled to 10-nm gold particles (Electron Microscopy Sciences, PA, USA)." Immunogen Synthetic peptide. This information is proprietary to Abcam and/or its suppliers. However the protein will recognize all calmodulin encoded by 3 non allelic genes that generate identical polypeptides.

Annotated activities:
1. activity of Calm3 [PMID 22848456]
   occurs in: presynaptic cytosol (part of Schaffer collateral - CA1 synapse) [PMID 22848456]

Gene products: Calm3